Caption: A. BRAFV600E promotes tumor growth through hyperactivation of the MEK-ERK pathway. Treatment with BRAF inhibitors (BRAFi) such as PLX4032 blocks this signaling pathway, leading to tumor shrinkage. B. When cells bearing BRAFWT are treated with BRAF inhibitors, a BRAF/CRAF heterodimerization induces activation of the MEK-ERK pathway. This results in increased cell proliferation, which may contribute to the development of squamous cell carcinoma (SCC).
Paper: Targeted inhibition of BRAF kinase: opportunities and challenges for therapeutics in melanoma. Rolando Pérez-Lorenzo, et al. Biosci Rep. ;32(1):10.1042/BSR20110068. PMC3837566, F1
Pathway figure: Targeted inhibition of BRAF kinase: opportunities and challenges for therapeutics in melanoma
